References for The Multicomponent Putative SpoIIIAE Exporter (SpoIIIA-E) Family (TC 9.B.70)

Blaylock, B., Jiang, X., Rubio, A., Moran, C.P., Jr., and Pogliano, K. (2004). Zipper-like interaction between proteins in adjacent daughter cells mediates protein localization. Genes Dev. 18: 2916-2928.
Camp, A.H. and R. Losick. (2008). A novel pathway of intercellular signalling in Bacillus subtilis involves a protein with similarity to a component of type III secretion channels. Mol. Microbiol. 69: 402-417.
Illing, N. and Errington, J. (1990). The spoIIIA locus is not a major determinant of prespore-specific gene expression during sporulation in Bacillus subtilis. J. Bacteriol. 172: 6930-6936.
Illing, N. and Errington, J. (1991). The spoIIIA operon of Bacillus subtilis defines a new temporal class of mother-cell-specific sporulation genes under the control of the sigma E form of RNA polymerase. Mol. Microbiol. 5: 1927-1940.
Kellner, E.M., Decatur, A., and Moran, C.P., Jr. (1996). Two-stage regulation of an anti-sigma factor determines developmental fate during bacterial endospore formation. Mol. Microbiol. 21: 913-924.
Meisner, J., X. Wang, M. Serrano, A.O. Henriques, and C.P. Moran, Jr. (2008). A channel connecting the mother cell and forespore during bacterial endospore formation. Proc. Natl. Acad. Sci. USA 105: 15100-15105.
Morlot, C. and C.D.A. Rodrigues. (2018). The New Kid on the Block: A Specialized Secretion System during Bacterial Sporulation. Trends Microbiol. 26: 663-676.
Rodrigues, C.D., F.H. Ramírez-Guadiana, A.J. Meeske, X. Wang, and D.Z. Rudner. (2016). GerM is required to assemble the basal platform of the SpoIIIA-SpoIIQ transenvelope complex during sporulation in Bacillus subtilis. Mol. Microbiol. 102: 260-273.
Serrano, M., Neves, A., Soares, C.M., Moran, C.P., Jr., and Henriques, A.O. (2004). Role of the anti-sigma factor SpoIIAB in regulation of sigmaG during Bacillus subtilis sporulation. J. Bacteriol. 186: 4000-4013.
Zeytuni, N., C. Hong, K.A. Flanagan, L.J. Worrall, K.A. Theiltges, M. Vuckovic, R.K. Huang, S.C. Massoni, A.H. Camp, Z. Yu, and N.C. Strynadka. (2017). Near-atomic resolution cryoelectron microscopy structure of the 30-fold homooligomeric SpoIIIAG channel essential to spore formation in Bacillus subtilis. Proc. Natl. Acad. Sci. USA 114: E7073-E7081.